Curated chemical-gene interactions, Comparative Toxicogenomics Database
Organism: Mus musculus

The compound results in increased activity of protein:
- Nqo1 (PMID 17975886)

Effects on cell and tissue processes:
- the compound results in increased apoptotic process, in Intestinal Mucosa, Cells (PMID 16282376)
- the compound results in increased response to oxidative stress, in Colon, Cell Line, Tumor (PMID 16282376)

Compound: NCX 4040 (MeSH C498045)
